Organism: Methanocella arvoryzae (strain DSM 22066 / NBRC 105507 / MRE50)

Sub-pathway: pyruvate from D-glyceraldehyde 3-phosphate
Step 4 of 5: Enolase, gene eno (UNCMA_28130), UniProt Q0W8C9, EC 4.2.1.11
  (2R)-2-phosphoglycerate = phosphoenolpyruvate + H2O [RHEA:10164]
  Cofactors: Mg(2+)
  Location: Cytoplasm. Secreted. Cell surface
  Function: Catalyzes the reversible conversion of 2-phosphoglycerate (2-PG) into phosphoenolpyruvate (PEP). It is essential for the degradation of carbohydrates via glycolysis.
  Evidence for the pathway: by sequence model

Pathway: glycolysis (carbohydrate degradation) in Methanocella arvoryzae (strain DSM 22066 / NBRC 105507 / MRE50).
